8-Hydroxy-2'-Deoxyguanosine (part 2 of 2)
Rattus norvegicus, Comparative Toxicogenomics Database, MeSH D000080242

- [Hydrogen Peroxide results in increased DNA metabolic process] which results in increased abundance of 8-Hydroxy-2'-Deoxyguanosine, in PC12 Cells (PMID 24437944)
- [[Isoniazid co-treated with Buthionine Sulfoximine] results in increased DNA metabolic process] which results in increased abundance of 8-Hydroxy-2'-Deoxyguanosine, in Cerebellar Cortex, Interneurons, Cells, Cultured (PMID 24929095)
- notoginsenoside R1 inhibits the reaction [[Hydrogen Peroxide results in increased DNA metabolic process] which results in increased abundance of 8-Hydroxy-2'-Deoxyguanosine], in PC12 Cells (PMID 24437944)
- notoginsenoside R1 inhibits the reaction [[[Oxygen co-treated with [Oxygen deficiency co-treated with Glucose deficiency]] results in increased DNA metabolic process] which results in increased abundance of 8-Hydroxy-2'-Deoxyguanosine], in Cerebral Cortex, Neurons (PMID 24720662)
- [[Oxygen co-treated with [Oxygen deficiency co-treated with Glucose deficiency]] results in increased DNA metabolic process] which results in increased abundance of 8-Hydroxy-2'-Deoxyguanosine, in Cerebral Cortex, Neurons (PMID 24720662)
- puerarin inhibits the reaction [[Carbon Tetrachloride results in increased DNA metabolic process] which results in increased abundance of 8-Hydroxy-2'-Deoxyguanosine], in Kidney (PMID 24975872)
- 4-(4-(3-adamantan-1-ylureido)cyclohexyloxy)benzoic acid inhibits the reaction [stannous mesoporphyrin promotes the reaction [[Streptozocin results in increased DNA modification] which results in increased abundance of 8-Hydroxy-2'-Deoxyguanosine]], in Urine (PMID 23611540)
- [4-cresol sulfate results in increased DNA modification] which results in increased abundance of 8-Hydroxy-2'-Deoxyguanosine, in Kidney (PMID 23325087)
- 8-Hydroxy-2'-Deoxyguanosine inhibits the reaction [[Lithium Carbonate results in increased DNA modification] which results in increased abundance of Lithium], in Heart Ventricles (PMID 31928237)
- Acetylcysteine inhibits the reaction [8-Hydroxy-2'-Deoxyguanosine inhibits the reaction [[Lithium Carbonate results in increased DNA modification] which results in increased abundance of Lithium]], in Heart Ventricles (PMID 31928237)
- Acetylcysteine inhibits the reaction [[Acrylonitrile results in increased DNA modification] which results in increased abundance of 8-Hydroxy-2'-Deoxyguanosine], in Leukocytes (PMID 26332274)
- Acetylcysteine inhibits the reaction [[Fenitrothion results in increased DNA modification] which results in increased abundance of 8-Hydroxy-2'-Deoxyguanosine], in Brain (PMID 31173782)
- [Acrylamide results in increased DNA modification] which results in increased abundance of 8-Hydroxy-2'-Deoxyguanosine, in Testis (PMID 37987225)
- [Acrylonitrile results in increased DNA modification] which results in increased abundance of 8-Hydroxy-2'-Deoxyguanosine, in Leukocytes (PMID 26332274)
- alpha-Tocopherol inhibits the reaction [[Acrylonitrile results in increased DNA modification] which results in increased abundance of 8-Hydroxy-2'-Deoxyguanosine], in Leukocytes (PMID 26332274)
- [amyloid beta-protein (1-42) results in increased DNA modification] which results in increased abundance of 8-Hydroxy-2'-Deoxyguanosine, in Brain, Synaptosomes (PMID 38108610)
- APLN protein modified form inhibits the reaction [[Fructose results in increased DNA modification] which results in increased abundance of 8-Hydroxy-2'-Deoxyguanosine], in Serum (PMID 30710622)
- [AST 120 results in decreased DNA modification] which results in decreased abundance of 8-Hydroxy-2'-Deoxyguanosine, in Urine (PMID 20519374)
- astaxanthine inhibits the reaction [[thiacloprid results in increased DNA modification] which results in increased abundance of 8-Hydroxy-2'-Deoxyguanosine], in Liver (PMID 34564187)
- astaxanthine inhibits the reaction [[thiacloprid results in increased DNA modification] which results in increased abundance of 8-Hydroxy-2'-Deoxyguanosine], in Spleen (PMID 34564187)
- astaxanthine inhibits the reaction [[thiacloprid results in increased DNA modification] which results in increased abundance of 8-Hydroxy-2'-Deoxyguanosine], in Thymus Gland (PMID 34564187)
- Betaine inhibits the reaction [[amyloid beta-protein (1-42) results in increased DNA modification] which results in increased abundance of 8-Hydroxy-2'-Deoxyguanosine], in Brain, Synaptosomes (PMID 38108610)
- Betaine inhibits the reaction [[[Cesium-137 results in increased response to gamma radiation] which results in increased DNA modification] which results in increased abundance of 8-Hydroxy-2'-Deoxyguanosine], in Liver (PMID 30311401)
- bisphenol A diglycidyl ether inhibits the reaction [eicosapentaenoic acid ethyl ester inhibits the reaction [[Methotrexate results in increased DNA modification] which results in increased abundance of 8-Hydroxy-2'-Deoxyguanosine]], in Testis (PMID 37450014)
- bisphenol A promotes the reaction [[Dietary Fats results in increased DNA modification] which results in increased abundance of 8-Hydroxy-2'-Deoxyguanosine], in Kidney (PMID 31489946)
- [bisphenol A results in increased DNA modification] which results in increased abundance of 8-Hydroxy-2'-Deoxyguanosine, in Kidney (PMID 31489946)
- boric acid inhibits the reaction [[amyloid beta-protein (1-42) results in increased DNA modification] which results in increased abundance of 8-Hydroxy-2'-Deoxyguanosine], in Brain, Synaptosomes (PMID 38108610)
- [Cadmium results in increased DNA modification] which results in increased abundance of 8-Hydroxy-2'-Deoxyguanosine, in Brain (PMID 35316447)
- [Cadmium results in increased DNA modification] which results in increased abundance of 8-Hydroxy-2'-Deoxyguanosine, in Liver (PMID 37886005)
- [Carbon Tetrachloride results in increased DNA modification] which results in increased abundance of 8-Hydroxy-2'-Deoxyguanosine, in Liver (PMID 29129047)
- carvacrol inhibits the reaction [[Cadmium results in increased DNA modification] which results in increased abundance of 8-Hydroxy-2'-Deoxyguanosine], in Brain (PMID 35316447)
- celastrol inhibits the reaction [[Doxorubicin results in increased DNA modification] which results in increased abundance of 8-Hydroxy-2'-Deoxyguanosine], in Heart (PMID 30588110)
- [[Cesium-137 results in increased response to gamma radiation] which results in increased DNA modification] which results in increased abundance of 8-Hydroxy-2'-Deoxyguanosine, in Liver (PMID 30311401)
- [Cisplatin results in increased DNA modification] which results in increased abundance of 8-Hydroxy-2'-Deoxyguanosine, in Kidney (PMID 39978533)
- Curcumin inhibits the reaction [[Doxorubicin results in increased DNA modification] which results in increased abundance of 8-Hydroxy-2'-Deoxyguanosine], in Heart (PMID 29315967)
- [Cyclosporine results in increased DNA modification] which results in increased abundance of 8-Hydroxy-2'-Deoxyguanosine, in Kidney (PMID 29975447)
- Dietary Fats promotes the reaction [[bisphenol A results in increased DNA modification] which results in increased abundance of 8-Hydroxy-2'-Deoxyguanosine], in Kidney (PMID 31489946)
- [Dietary Fats results in increased DNA modification] which results in increased abundance of 8-Hydroxy-2'-Deoxyguanosine, in Kidney (PMID 31489946)
- [Doxorubicin results in increased DNA modification] which results in increased abundance of 8-Hydroxy-2'-Deoxyguanosine, in Heart (PMID 29315967, 30588110)
- eicosapentaenoic acid ethyl ester inhibits the reaction [[Methotrexate results in increased DNA modification] which results in increased abundance of 8-Hydroxy-2'-Deoxyguanosine], in Testis (PMID 37450014)
- Ellagic Acid inhibits the reaction [[Streptozocin results in increased DNA modification] which results in increased abundance of 8-Hydroxy-2'-Deoxyguanosine], in Kidney (PMID 34661493)
- Ellagic Acid promotes the reaction [sinapinic acid inhibits the reaction [[Streptozocin results in increased DNA modification] which results in increased abundance of 8-Hydroxy-2'-Deoxyguanosine]], in Kidney (PMID 34661493)
- [Fenitrothion results in increased DNA modification] which results in increased abundance of 8-Hydroxy-2'-Deoxyguanosine, in Brain (PMID 31173782)
- [fenpropathrin results in increased DNA modification] which results in increased abundance of 8-Hydroxy-2'-Deoxyguanosine, in Serum (PMID 32949931)
- [Fish Oils results in decreased DNA modification] which results in decreased abundance of 8-Hydroxy-2'-Deoxyguanosine, in Serum (PMID 28659405)
- [Fluorouracil results in increased DNA modification] which results in increased abundance of 8-Hydroxy-2'-Deoxyguanosine, in Ovary (PMID 37335224)
- [Fructose results in increased DNA modification] which results in increased abundance of 8-Hydroxy-2'-Deoxyguanosine, in Serum (PMID 30710622)
- [furan results in increased DNA modification] which results in increased abundance of 8-Hydroxy-2'-Deoxyguanosine, in Hepatocytes, Cells, Cultured (PMID 32544017)
- Gallic Acid inhibits the reaction [[Cadmium results in increased DNA modification] which results in increased abundance of 8-Hydroxy-2'-Deoxyguanosine], in Liver (PMID 37886005)
- [[geraniol affects the susceptibility to lead acetate] which results in increased DNA modification] which results in increased abundance of 8-Hydroxy-2'-Deoxyguanosine, in Liver (PMID 28817314)
- [Hydrogen Peroxide results in increased DNA modification] which results in increased abundance of 8-Hydroxy-2'-Deoxyguanosine, in Fetus, Cerebral Cortex, Cells, Cultured, Intracellular Space (PMID 24925361)
- lead acetate promotes the reaction [[Zinc Oxide results in increased DNA modification] which results in increased abundance of 8-Hydroxy-2'-Deoxyguanosine], in Thyroid Gland (PMID 34553816)
- [lead acetate results in increased DNA modification] which results in increased abundance of 8-Hydroxy-2'-Deoxyguanosine, in Liver (PMID 28817314)
- [lead acetate results in increased DNA modification] which results in increased abundance of 8-Hydroxy-2'-Deoxyguanosine, in Thyroid Gland (PMID 34553816)
- [malealdehyde results in increased DNA modification] which results in increased abundance of 8-Hydroxy-2'-Deoxyguanosine, in Hepatocytes, Cells, Cultured (PMID 32544017)
- [Methotrexate results in increased DNA modification] which results in increased abundance of 8-Hydroxy-2'-Deoxyguanosine, in Testis (PMID 37450014)
- N-(oxo-5,6-dihydrophenanthridin-2-yl)-N,N-dimethylacetamide hydrochloride inhibits the reaction [[Oxygen deficiency results in increased DNA modification] which results in increased abundance of 8-Hydroxy-2'-Deoxyguanosine], in Myoblasts, Cardiac, Cell Line (PMID 17131054)
- [Oxygen deficiency results in increased DNA modification] which results in increased abundance of 8-Hydroxy-2'-Deoxyguanosine, in Myoblasts, Cardiac, Cell Line (PMID 17131054)
- [Paraquat results in increased DNA modification] which results in increased abundance of 8-Hydroxy-2'-Deoxyguanosine, in Lung (PMID 30967525)
- Plant Extracts inhibits the reaction [[Acrylonitrile results in increased DNA modification] which results in increased abundance of 8-Hydroxy-2'-Deoxyguanosine], in Leukocytes (PMID 26332274)
- Plant Extracts inhibits the reaction [[Carbon Tetrachloride results in increased DNA modification] which results in increased abundance of 8-Hydroxy-2'-Deoxyguanosine], in Liver (PMID 29129047)
- [Polychlorinated Biphenyls co-treated with Dichlorodiphenyl Dichloroethylene co-treated with Dichlorodiphenyldichloroethane co-treated with DDT co-treated with Chlordan co-treated with nonachlor] inhibits the reaction [[Fish Oils results in decreased DNA modification] which results in decreased abundance of 8-Hydroxy-2'-Deoxyguanosine], in Serum (PMID 28659405)
- Resveratrol inhibits the reaction [bisphenol A promotes the reaction [[Dietary Fats results in increased DNA modification] which results in increased abundance of 8-Hydroxy-2'-Deoxyguanosine]], in Kidney (PMID 31489946)
- Resveratrol inhibits the reaction [[bisphenol A results in increased DNA modification] which results in increased abundance of 8-Hydroxy-2'-Deoxyguanosine], in Kidney (PMID 31489946)
- Resveratrol inhibits the reaction [Dietary Fats promotes the reaction [[bisphenol A results in increased DNA modification] which results in increased abundance of 8-Hydroxy-2'-Deoxyguanosine]], in Kidney (PMID 31489946)
- Rosmarinic Acid inhibits the reaction [[Tramadol results in increased DNA modification] which results in increased abundance of 8-Hydroxy-2'-Deoxyguanosine], in Liver (PMID 39848458)
- Selenium inhibits the reaction [[Acrylamide results in increased DNA modification] which results in increased abundance of 8-Hydroxy-2'-Deoxyguanosine], in Testis (PMID 37987225)
- [Silver Compounds results in increased DNA modification] which results in increased abundance of 8-Hydroxy-2'-Deoxyguanosine, in Liver (PMID 34792841)
- Silybin inhibits the reaction [[Fluorouracil results in increased DNA modification] which results in increased abundance of 8-Hydroxy-2'-Deoxyguanosine], in Ovary (PMID 37335224)
- Silymarin inhibits the reaction [[Carbon Tetrachloride results in increased DNA modification] which results in increased abundance of 8-Hydroxy-2'-Deoxyguanosine], in Liver (PMID 29129047)
- sinapinic acid inhibits the reaction [[Streptozocin results in increased DNA modification] which results in increased abundance of 8-Hydroxy-2'-Deoxyguanosine], in Kidney (PMID 34661493)
- sinapinic acid promotes the reaction [Ellagic Acid inhibits the reaction [[Streptozocin results in increased DNA modification] which results in increased abundance of 8-Hydroxy-2'-Deoxyguanosine]], in Kidney (PMID 34661493)
- [sodium arsenate results in increased abundance of Arsenic] inhibits the reaction [[Sodium Fluoride results in increased DNA modification] which results in increased abundance of 8-Hydroxy-2'-Deoxyguanosine], in Liver (PMID 36947368)
- [[sodium arsenate results in increased abundance of Arsenic] which results in increased DNA modification] which results in increased abundance of 8-Hydroxy-2'-Deoxyguanosine, in Liver (PMID 36947368)
- [[Sodium Fluoride co-treated with [sodium arsenate results in increased abundance of Arsenic]] results in increased DNA modification] which results in increased abundance of 8-Hydroxy-2'-Deoxyguanosine, in Liver (PMID 36947368)
- Sodium Fluoride inhibits the reaction [[[sodium arsenate results in increased abundance of Arsenic] which results in increased DNA modification] which results in increased abundance of 8-Hydroxy-2'-Deoxyguanosine], in Liver (PMID 36947368)
- [Sodium Fluoride results in increased DNA modification] which results in increased abundance of 8-Hydroxy-2'-Deoxyguanosine, in Liver (PMID 36947368)
- stannous mesoporphyrin promotes the reaction [[Streptozocin results in increased DNA modification] which results in increased abundance of 8-Hydroxy-2'-Deoxyguanosine], in Urine (PMID 23611540)
- [Streptozocin affects DNA modification] which results in increased abundance of 8-Hydroxy-2'-Deoxyguanosine, in Testis (PMID 32233808)
- [Streptozocin results in increased DNA modification] which results in increased abundance of 8-Hydroxy-2'-Deoxyguanosine, in Urine (PMID 23611540)
- [Streptozocin results in increased DNA modification] which results in increased abundance of 8-Hydroxy-2'-Deoxyguanosine, in Kidney (PMID 34661493)
- theaflavin inhibits the reaction [[Cisplatin results in increased DNA modification] which results in increased abundance of 8-Hydroxy-2'-Deoxyguanosine], in Kidney (PMID 39978533)
- [thiacloprid results in increased DNA modification] which results in increased abundance of 8-Hydroxy-2'-Deoxyguanosine, in Liver (PMID 34564187)
- [thiacloprid results in increased DNA modification] which results in increased abundance of 8-Hydroxy-2'-Deoxyguanosine, in Spleen (PMID 34564187)
- [thiacloprid results in increased DNA modification] which results in increased abundance of 8-Hydroxy-2'-Deoxyguanosine, in Thymus Gland (PMID 34564187)
- [Tramadol results in increased DNA modification] which results in increased abundance of 8-Hydroxy-2'-Deoxyguanosine, in Liver (PMID 39848458)
- [Tretinoin results in increased DNA modification] which results in increased abundance of 8-Hydroxy-2'-Deoxyguanosine, in Serum (PMID 30267739)
- [Tretinoin results in increased DNA modification] which results in increased abundance of 8-Hydroxy-2'-Deoxyguanosine, in Fetus, Spinal Cord (PMID 30267739)
- [Trichloroethylene results in increased DNA modification] which results in increased abundance of 8-Hydroxy-2'-Deoxyguanosine, in Placenta (PMID 30468822)
- [Valproic Acid results in increased DNA modification] which results in increased abundance of 8-Hydroxy-2'-Deoxyguanosine, in Hippocampus (PMID 30404997)
- [Zinc co-treated with Selenium] inhibits the reaction [[Streptozocin affects DNA modification] which results in increased abundance of 8-Hydroxy-2'-Deoxyguanosine], in Testis (PMID 32233808)
- Zinc Oxide promotes the reaction [[lead acetate results in increased DNA modification] which results in increased abundance of 8-Hydroxy-2'-Deoxyguanosine], in Thyroid Gland (PMID 34553816)
- [Zinc Oxide results in increased DNA modification] which results in increased abundance of 8-Hydroxy-2'-Deoxyguanosine, in Thyroid Gland (PMID 34553816)
- zingiberene inhibits the reaction [[Hydrogen Peroxide results in increased DNA modification] which results in increased abundance of 8-Hydroxy-2'-Deoxyguanosine], in Fetus, Cerebral Cortex, Cells, Cultured, Intracellular Space (PMID 24925361)
- [Nitrofurantoin results in increased positive regulation of DNA catabolic process] which results in increased abundance of 8-Hydroxy-2'-Deoxyguanosine, in Kidney (PMID 25772432)
- Curcumin inhibits the reaction [[Cyclosporine results in increased site of double-strand break] which results in increased abundance of 8-Hydroxy-2'-Deoxyguanosine], in Testis (PMID 32569592)
- [Cyclosporine results in increased site of double-strand break] which results in increased abundance of 8-Hydroxy-2'-Deoxyguanosine, in Testis (PMID 32569592)
